Reaction: O2 + 4-Nitrocatechol <-> 2-Hydroxy-5-nitro-muconate semialdehyde (SABIO-RK)

Brevibacterium fuscum: 3,4-dihydroxyphenylacetate 2,3-dioxygenase (EC 1.13.11.15), Q45135. Source: Single-turnover kinetics of homoprotocatechuate 2,3-dioxygenase (PMID 15568806).
  - 4-Nitrocatechol + O2 => 2-Hydroxy-5-nitro-muconate semialdehyde; recombinant; pH 7.5, 22 °C; Km(4-Nitrocatechol) 1.5e-05 M, kcat 0.4 s^-1, Kd(4-Nitrocatechol) 5e-06 ± 2e-06 M
  - O2 + 4-Nitrocatechol => 2-Hydroxy-5-nitro-muconate semialdehyde; recombinant; pH 7.5, 4 °C; kcat 0.05 ± 0.01 s^-1
Pseudomonas stutzeri: catechol 2,3-dioxygenase (EC 1.13.11.2), cdo (Q8KLV4). Source: The role of the conserved residues His-246, His-199, and Tyr-255 in the catalysis of catechol 2,3-dioxygenase from Pseudomonas stutzeri OX1 (PMID 15347689).
  - O2 + 4-Nitrocatechol => 2-Hydroxy-5-nitro-muconate semialdehyde; recombinant; pH 7.5, 25 °C; kcat 1.4 ± 0.2 s^-1, kcat/Km(4-Nitrocatechol) 4e+04 M^-1 s^-1, Km(4-Nitrocatechol) 3.5e-05 ± 8e-06 M